gibberellin biosynthesis III (early C-13 hydroxylation)

Organism: Arabidopsis thaliana
Source: AraCyc 15.0

Steps:
1. gibberellin A12 + 2-oxoglutarate + oxygen => gibberellin A53 + succinate + CO2 (EC 1.14.11; RXN1F-143)
   enzyme: AT5G24900, encoded by AT5G24900.1; evidence: computational
   enzyme: AT5G24910, encoded by AT5G24910.1; evidence: computational
2. gibberellin A53 + 2-oxoglutarate + oxygen => gibberellin44 (open lactone form) + CO2 + succinate (EC 1.14.11; RXN1F-167)
   enzyme: (gibberellin-53), 2-oxoglutarate:oxygen oxidoreductase, encoded by AT3G19010.1; evidence: computational
   enzyme: gibberellin 20-oxidase, encoded by GA20ox3 (AT5G07200.1), GA20ox2 (AT5G51810.1); evidence: experimental, PMID 7630935
   enzyme: gibberellin 20-oxidase, encoded by GA20ox1 (AT4G25420.1); evidence: author statement, experimental, PMID 15923331, 7630935
3. gibberellin44 (open lactone form) + 2-oxoglutarate + oxygen => H2O + gibberellin A19 + succinate + CO2 (EC 1.14.11.12; RXN1F-168)
   enzyme: gibberellin 20-oxidase, encoded by GA20ox3 (AT5G07200.1); evidence: experimental, PMID 7630935
   enzyme: gibberellin 20-oxidase, encoded by GA20ox2 (AT5G51810.1)
   enzyme: gibberellin 20-oxidase, encoded by GA20ox1 (AT4G25420.1); evidence: experimental, PMID 7604047
   enzyme: gibberellin-44 dioxygenase, encoded by AT3G19010.1; evidence: computational
4. gibberellin A19 + 2-oxoglutarate + oxygen => H+ + gibberellin A20 + 2 CO2 + succinate (EC 1.14.11; RXN1F-169)
   enzyme: (gibberellin-19), 2-oxoglutarate:oxygen oxidoreductase, encoded by AT3G19010.1; evidence: computational
   enzyme: gibberellin 20-oxidase, encoded by GA20ox1 (AT4G25420.1); evidence: experimental, PMID 7604047
   enzyme: gibberellin 20-oxidase, encoded by GA20ox3 (AT5G07200.1); evidence: experimental, PMID 7630935
5. gibberellin A20 + 2-oxoglutarate + oxygen => gibberellin A1 + succinate + CO2 (EC 1.14.11.15; RXN1F-170)
   enzyme: gibberellin 3β-dioxygenase, encoded by AT5G51310.1, AT1G14130.1, AT4G21690.1, AT1G14120.1; evidence: computational
   enzyme: gibberellin 3-oxidase, encoded by AT1G80330.1; Km gibberellin A20 0.82 µM; evidence: experimental, PMID 16181493
   enzyme: gibberellin 3-oxidase, encoded by GA3ox1 (AT1G15550.1); Km gibberellin A20 15 µM; evidence: experimental, PMID 9625708. Note: A Vmax value of 2.8 pmol.min^-1.mg^-1 was determined in the reaction described in [PMID 9625708].
   enzyme: gibberellin20 3-oxidase, encoded by GA3ox2 (AT1G80340.1); evidence: computational, experimental, PMID 7756830, 9836749
6. gibberellin A19 + 2-oxoglutarate + oxygen => H+ + gibberellin A17 + succinate + CO2 (EC 1.14.11; RXN1F-101)
   no enzyme is linked to this step in the database
   follows step 3
7. H+ + gibberellin44 (open lactone form) + 2-oxoglutarate + oxygen => gibberellin A38 + succinate + CO2 + H2O (EC 1.14.11; RXN-6524)
   enzyme: gibberellin 3-oxidase, encoded by GA3ox1 (AT1G15550.1); evidence: experimental, PMID 9625708
   follows step 2

Genes (13): CYP714A2, CYP714A1, AT3G19010, GA20OX3, GA20OX2, GA20OX1, AT5G51310, GA3OX4, AT1G14130, GA3OX1, GA3OX2, GA3OX3, AT1G14120

Identifier: PWY-5035
Pathway class: Gibberellin biosynthesis
Linked pathways: gibberellin A12 -> GA12 biosynthesis
Evidence: experimental

Summary:
General information: At the time of this review, 136 fully characterized gibberellins (starting with GA1 [PMID 5638147]) have been identified in more than a hundred vascular plant species, seven bacteria and seven fungi [PMID 11986764]. Of these gibberellins only a few have biological activity. Many of the GAs identified early in the history of the discovery of these hormones are the ones which possess the highest biological activity. These include GA1, GA3, GA4, GA5, GA6 and GA7. GA1 is the most active GA for stem elongation in Zea mays and Pisum sativum, while GA4 is the most active GA in Cucurbitaceae and in Arabidopsis thaliana. GA3 (gibberellic acid), on the other hand, has been identified in more than 40 plants and is the major GA in the fungus Gibberella fujikuroi. GA3 is used commercially to promote seed germination, stem elongation and fruit growth. In Lolium, GA5 and GA6 have been shown to enhance flowering, whilst GA1 and GA4 enhanced stem elongation [PMID 12475622].

Gibberellins are diterpenes which, in higher plants, are synthesized in the plastids from glyceraldehyde-3-phosphate and pyruvate via the isopentenyl diphosphate (IPP). They all have either 19 or 20 carbon units grouped into either four or five ring systems (see C20 skeleton and C19 skeleton, respectively). The fifth ring is a lactone ring. GAs containing a tetracyclic ent-gibberellane structure (C20 skeleton) are called C20-GAs, whereas GAs containing a pentacyclic 20-nor-ent-gibberellane structure (C19 skeleton) are called C19-GAs. C20-GAs do not usually have biological activity but can be metabolized to active C19-GAs (note that not all C19-GAs are bioactive).

Gibberellins are believed to be synthesized in young tissues of the shoot and also the developing seed. It is uncertain whether young root tissues also produce gibberellins. There is also some evidence that leaves may be the source of some biosynthesis.

Active gibberellins show many physiological effects, each depending on the type of gibberellin present as well as the species of plant. Some of the physiological processes stimulated by gibberellins are: i) stimulation of stem elongation by stimulating cell division and elongation, ii) stimulation of bolting/flowering in response to long days, iii) interruption of seed dormancy in plants requiring stratification or light to induce germination, iv) stimulation of enzyme production (α-amylases) in germinating cereal grains for mobilization of seed reserves, v) induction of maleness in dioecious flowers (sex expression), vi) parthenocarpic (seedless) fruit development, and vii) delay of senescence in leaves and citrus fruits.

Certain commercial chemicals which are used to stunt growth do so in part because they block the synthesis of gibberellins. Some of these chemicals are phosphon D, amo-1618, cycocel, ancymidol and paclobutrazol (more inhibitors of GA biosynthesis can be found in ). During active growth, the plant will maintain gibberellin homeostasis by metabolizing most gibberellins by rapid hydroxylation to inactive conjugates. Active gibberellin A3 is degraded much slower which helps to explain the symptoms observed in the disease bakanae caused by the rice pathogen Gibberella fujikuroi. This pathogen produces large amounts of GA3 which it secretes. Inactive conjugates might be stored or translocated via the phloem and xylem before their release (activation) at the proper time and in the proper tissue.

This pathway: GA12, the first true gibberellin is synthesized in plastids (see GA12 biosynthesis). It is then further oxidized in the cytosol to a wide range of gibberellins. Depending on the sequence of hydroxylation at the 3β- and 13-positions, parallel pathways branch from GA12 to the C19-GAs, the number and prevalence of these branch pathways varying from species to species. The presence of the early 13-hydroxylation branch pathway, a pathway originating from GA12 via GA53 and leading to the hydroxylated C19 GA1 has been demonstrated in many species including maize, rice, pea and Arabidopsis thaliana [PMID 10557253, 11117879, 9154988, 7630935].

Enzymes: The reactions of this pathway are catalyzed by 2-oxoglutarate-dependent dioxygenases. The first step of this pathway is performed by a gibberellin 13-hydroxylase which to date has not been identified in any of the plant species studied. This elusive enzyme allows for the conversion of GA12 to GA53. The following enzyme of this pathway, gibberellin 20-oxidase, catalyzes the removal of C-20, thereby forming the C19-skeleton in GA20. This enzyme performs the sequential oxidation of C-20 to the alcohol and aldehyde, followed by the removal of the C atom through formation of the 4, 10-lactone ring. The alcohol intermediate (GA44) must be in its open lactone form (free alcohol) to be catalyzed by the enzyme. It is however extracted from plants in its closed δ-lactone form (GIBBERELLIN-44) which is no longer oxidized by GA20-oxidases. Although it is not certain whether this form occurs naturally in planta or is an artifact of the extraction procedure, it is interesting to note that spinach cell-free extracts contain an enzyme able to catalyze the conversion of the δ-lactone form to its free alcohol form. Additional oxidation reactions leading t the formation of growth-active GAs such as GA1 are performed by gibberellin 3-oxidases which, depending on the species, are varyingly regiospecific.
